Organism: Homo sapiens
Source: Ramilowski location, location

Members (10):
1. DENND1A, GAD2, KCTD12, KCTD16, PCDH8, RIMS1, RIMS2, UNC13A, UNC13C, ZNRF2

Category: presynaptic cell membrane